Reactions and enzymes of one metabolic pathway
1. ATP + (R)-lipoate = lipoyl-AMP + diphosphate
   enzyme: lipoate-protein ligase (EC 6.3.1.20) [Saccharomyces cerevisiae S288C AIM22; Escherichia coli K-12 lplA; Bacillus subtilis subsp. subtilis str. 168 lplJ]; no enzyme assigned
   note: natural substrates
   ids: KEGG R07770; MetaCyc RXN-8654; BRENDA BR48678
2. lipoyl-AMP + a [lipoyl-carrier protein]-L-lysine = a [lipoyl-carrier protein]-N6-(lipoyl)lysine + AMP
   enzyme: lipoate-protein ligase (EC 6.3.1.20) [Saccharomyces cerevisiae S288C AIM22; Escherichia coli K-12 lplA; Bacillus subtilis subsp. subtilis str. 168 lplJ]; no enzyme assigned
   note: natural substrates, protein
   ids: KEGG R07771; MetaCyc RXN-8655; BRENDA BR51616
Gene names in square brackets are Swiss-Prot proteins with that EC number.

Pathway: lipoate salvage I (MetaCyc pathway; reactions matched in BKMS-react)